One subsystem of OptFlux repository model iOG654, a genome-scale metabolic model of Natronomonas pharaonis: 9 reactions.
The model file names no subsystems; reactions are grouped by the subsystem or pathway that their identifiers have in BiGG, VMH, KEGG or MetaCyc, so a group may be only a fragment of its pathway.

- ATP + NAD+ -> ADP + NADP+ + H+ in the intracellular. ATP:NAD+ 2'-phosphotransferase, no gene assigned.
- ATP + Nicotinamide D-ribonucleotide -> Pyrophosphate + NAD+ in the intracellular. ATP:nicotinamide-nucleotide adenylyltransferase, no gene assigned.
- L-Aspartate + Oxygen -> Iminoaspartate + H2O2 + H+ in the intracellular. 1.4.3.16, no gene assigned.
- Iminoaspartate + Glycerone phosphate -> Pyridine-2,3-dicarboxylate + 2 H2O + Orthophosphate in the intracellular. 4.1.99.-, no gene assigned.
- Pyridine-2,3-dicarboxylate + 5-Phospho-alpha-D-ribose 1-diphosphate + H+ -> Nicotinate D-ribonucleotide + Pyrophosphate + CO2 in the intracellular. Nicotinate-nucleotide:pyrophosphate phosphoribosyltransferase, no gene assigned.
- ATP + Nicotinate D-ribonucleotide -> Pyrophosphate + Deamino-NAD+ in the intracellular. ATP:nicotinamide-nucleotide adenylyltransferase, no gene assigned.
- ATP + Deamino-NAD+ + L-Glutamine + H2O -> AMP + Pyrophosphate + NAD+ + L-Glutamate + 2 H+ in the intracellular. Deamido-NAD+:L-glutamine amido-ligase (AMP-forming), no gene assigned.
- Nicotinate D-ribonucleotide + H2O -> Nicotinate D-ribonucleoside + Orthophosphate in the intracellular. Nicotinate D-ribonucleotide phosphohydrolase, no gene assigned.
- Nicotinate + 5-Phospho-alpha-D-ribose 1-diphosphate -> Nicotinate D-ribonucleotide + Pyrophosphate in the intracellular. Nicotinate D-ribonucleotide:pyrophosphate phosphoribosyltransferase, no gene assigned.

Subsystem: Nicotinate and nicotinamide metabolism